Myclozolin
KEGG compound C18921

[Properties]
Formula: C12H11Cl2NO4
Exact mass: 303.0065
Mol weight: 304.126

[Classification]
Pesticides > Obsolete pesticides > Fungicides > Dicarboximide fungicides

[Cross-references]
CAS: 54864-61-8
PubChem: 124489593
ChEBI: 82063
